One subsystem of OptFlux repository model iCAC490, a genome-scale metabolic model of Clostridium acetobutylicum ATCC 824: 14 reactions and 9 genes.

reaction | equation | compartment | EC | gene rule | PMID
1-(5-phospho-D-ribosyl)-ATP:diphosphate | Diphosphate + 0.37 H+ + 1-(5-Phospho-D-ribosyl)-ATP <=> ATP + 5-Phospho-alpha-D-ribose 1-diphosphate | cytoplasm | 2.4.2.17 | CAC0936 | -
4-imidazolone-5-propanoate amidohydrolase | H2O + 4-Imidazolone-5-propanoate => 0.2 H+ + N-Formimino-L-glutamate | cytoplasm | 3.5.2.7 | Unassigned | -
4,5-Dihydro-4-oxo-5-imidazolepropanoate hydro-lyase | 0.8 H+ + 4-Imidazolone-5-propanoate <=> H2O + Urocanate | cytoplasm | 4.2.1.49 | Unassigned | -
L-Histidinol-phosphate phosphohydrolase | H2O + 1.31 H+ + L-Histidinol phosphate <=> Orthophosphate + L-Histidinol | cytoplasm | 3.1.3.15 | CAC2727 | -
L-Histidinol:NAD+ oxidoreductase | NAD+ + L-Histidinol <=> NADH + 1.29 H+ + L-Histidinal | cytoplasm | 1.1.1.23 | CAC0937 | -
L-histidinal:NAD+ oxidoreductase | H2O + 2 NAD+ + L-Histidinal <=> 2 NADH + 3.86 H+ + L-Histidine | cytoplasm | 1.1.1.23 | CAC0937 | -
L-histidine ammonia-lyase (urocanate-forming) | 0.98 H+ + L-Histidine => NH3 + Urocanate | cytoplasm | 4.3.1.3 | Unassigned | -
5-Amino-2-oxopentanoate:2-oxoglutarate aminotransferase | 2-Oxoglutarate + L-Histidinol phosphate <=> L-Glutamate + 0.22 H+ + 3-(Imidazol-4-yl)-2-oxopropyl phosphate | cytoplasm | 2.6.1.9 | CAC1369|CAC3031 | -
5-Formiminotetrahydrofolate:L-glutamate N-formiminotransferase | L-Glutamate + Formamide => H2O + N-Formimino-L-glutamate | cytoplasm | 2.1.2.5 | Unassigned | -
NaN | L-Glutamate + 0.9 H+ + D-erythro-1-(Imidazol-4-yl)glycerol 3-phosphate + 1-(5'-Phosphoribosyl)-5-amino-4-imidazolecarboxamide <=> L-Glutamine + N-(5'-Phospho-D-1'-ribulosylformimino)-5-amino-1-(5''-phospho-D- | cytoplasm | - | Unassigned | -
N-(5'-Phospho-D-ribosylformimino)-5-amino-1- | 0.17 H+ + 5-(5-Phospho-D-ribosylaminoformimino)-1-(5-phosphoribosyl)- <=> N-(5'-Phospho-D-1'-ribulosylformimino)-5-amino-1-(5''-phospho-D- | cytoplasm | 5.3.1.16 | CAC0940 | -
D-erythro-1-(Imidazol-4-yl)glycerol 3-phosphate hydro-lyase | D-erythro-1-(Imidazol-4-yl)glycerol 3-phosphate <=> H2O + 0.19 H+ + 3-(Imidazol-4-yl)-2-oxopropyl phosphate | cytoplasm | 4.2.1.19 | CAC0938 | -
Phosphoribosyl-ATP pyrophosphohydrolase | H2O + 1-(5-Phospho-D-ribosyl)-ATP <=> Diphosphate + 1.26 H+ + Phosphoribosyl-AMP | cytoplasm | 3.6.1.31 | CAC0943 | -
1-(5-phospho-D-ribosyl)-AMP 1,6-hydrolase | H2O + Phosphoribosyl-AMP <=> 0.09 H+ + 5-(5-Phospho-D-ribosylaminoformimino)-1-(5-phosphoribosyl)- | cytoplasm | 3.5.4.19 | CAC0942 | -

Genes: CAC0936, CAC0937, Unassigned, CAC2727, CAC1369|CAC3031, CAC0938, CAC0943, CAC0942, CAC0940

Subsystem: Histidine metabolism